MNXR168727: reaction in the MetaNetX namespace

Reaction: N-(acetyl)-sphing-4-enine-1-phosphate [side 1] = N-(acetyl)-sphing-4-enine-1-phosphate [side 2]
Mass and charge balanced. Transport between compartments.
Compounds:
- N-(acetyl)-sphing-4-enine-1-phosphate (MNXM739044; chebi:85375), C20H38NO6P, charge -2, SMILES CCCCCCCCCCCCC/C=C/[C@@H](O)[C@H](COP(=O)([O-])[O-])NC(C)=O

The same reaction in each source database:
- Rhea 45696: N-(acetyl)-sphing-4-enine-1-phosphate(in) = N-(acetyl)-sphing-4-enine-1-phosphate(out)
